Nkain1 (MGI:MGI:1914399)
GO-CAM causal activity model. Organism: Mus musculus.

Annotated activities:
- Nkain1 has ATPase binding; input Atp1b1 [physical interaction: PMID 17606467]
Other statements:
- Nkain1 (located in plasma membrane) [direct assay: PMID 17606467]